Relations of Homo sapiens MIR1291 in Comparative Toxicogenomics Database, through Pathway Commons

MIR1291 is affected by Licochalcone B [PMID 33647349]; methamidophos [PMID 30602960]; paracetamol [PMID 28545106].